Regulon: MetR regulon
Species: Vibrio harveyi ATCC BAA-1116
Database: RegPrecise 3
Biological process: Methionine biosynthesis
Effector: Homocysteine
Regulator family: LysR
Regulator locus tag: VIBHAR_02773
Regulog: MetR - Vibrionales
Regulator type: Transcription factor
Regulation mode: repressor (activator)
Size: 7 genes in 6 operons
Method: comparative genomics reconstruction; positions are relative to the first gene's start codon

Regulated operons:
- metF. Site: TTGAGAAAAATTCAT at -128 (score 4.5). Genes: metF (VIBHAR_00047): 5,10-methylenetetrahydrofolate reductase (EC 1.5.1.20).
- glyA. Site: ATGAAAAAACTGCAT at -155 (score 5.1). Genes: glyA (VIBHAR_01208): Serine hydroxymethyltransferase (EC 2.1.2.1).
- metR. Site: ATTAAAAAATTTCAT at -133 (score 4.9). Genes: metR (VIBHAR_02773): Homocysteine-responsive transcriptional regulator of methionine metabolism, LysR family.
- metE. Site: ATGAAATTTTTTAAT at -146 (score 4.9). Genes: metE (VIBHAR_02772): 5-methyltetrahydropteroyltriglutamate--homocysteine methyltransferase (EC 2.1.1.14).
- PF08908-metE2. Site: ATGAAATTCCTTCAT at -236 (score 5.2). Genes: PF08908 (VIBHAR_02801): Protein of unknown function DUF1852; metE2 (VIBHAR_02800): Methionine synthase II, vitamin-B12 independent (EC 2.1.1.14).
- pfl. Sites: ATGCAATTTAATCAT at -138 (score 4.5); ATGAAAAGCATTCAT at -116 (score 4.8). Genes: pfl (VIBHAR_02963): Pyruvate formate-lyase (EC 2.3.1.54).
